DCAF17 (Homo sapiens): relations recorded in Comparative Toxicogenomics Database
This database curates links between chemicals and genes. Its gene-to-gene pairs are inferred by rule, often only because both genes are linked to the same chemical, so the cited papers may not show a direct effect.

DCAF17 has its expression controlled by NOG [PMID 27188386].
DCAF17 is affected by 2,3,7,8-tetrachlorodibenzodioxine [PMID 19770486, 20106945, 21632981, 33387578]; all-trans-retinoic acid [PMID 33167477]; bisphenol A [PMID 30816183, 34947998, 36232920]; cyclosporin A [PMID 20106945, 25562108, 27989131]; cylindrospermopsin [PMID 24921660]; dorsomorphin [PMID 27188386]; doxorubicin [PMID 29803840]; methyl methanesulfonate [PMID 23649840]; phenylmercury acetate [PMID 26272509, 27188386]; silicon dioxide [PMID 25351596]; sunitinib [PMID 31533062]; testosterone [PMID 33359661]; urethane [PMID 28818685]; vorinostat [PMID 27188386].